Schematic model of signaling pathways involved in the synergistic potentiation of COX‐2 expression
Staurosporine synergistically potentiates the deoxycholate‐mediated induction of COX‐2 expression. Tohru Saeki, et al. Physiol Rep. 2014 Aug;2(8):e12143. PMC4246598, F8

Schematic model of signaling pathways involved in the synergistic potentiation of COX‐2 expression. In the first stage (left), sts sensitizes the colon cancer cells to the effect of DC. Translocation of a PKC isozyme from the cytosol to the cell membrane is stimulated, and p38 is activated. The ERK pathway is predicted to act as an upstream factor of the p38 pathway. In the second stage (right), the DC‐mediated induction of COX‐2 expression is potentiated.

Automatic matches of the figure's words to Homo sapiens gene names (unchecked): NFKB1, PRKCQ, PRKCI, PRKCD, CA2, PRKCE, MAPK14, MAPK11, PRKCA, PRKCZ, MAPK10, MAPK12, MAPK3, PRKD3, MAPK13, MAPK1, MAPK8, PRKCB, PRKCH, MAPK9, PRKCG
